MttC-Proteins (cpd27540) in ModelSEED biochemistry

formula C54H80R2CoN14O9-, charge -1; SMILES *[NH2+][C@@H](Cc1c[nH]c[n+]1[Co-4]123<-[N]4=C5C(C)=C6[N]1[C@H]([C@H](CC(N)=O)[C@@]6(C)CCC(=O)NC[C@@H](C)O)[C@]1(C)[N+]2=C(C(C)=C2[N]->3=C(C=C4C(C)(C)[C@@H]5CCC(N)=O)[C@@H](CCC(N)=O)[C@]2(C)CC(N)=O)[C@@H](CCC(N)=O)[C@]1(C)CC(N)=O)C(*)=O

Synonyms: a [Co(I) trimethylamine-specific corrinoid protein]

MetaCyc MttC-Proteins

Formed in:
- ATP + Co2-MttC-Proteins + Donor-H2 <=> ADP + Phosphate + Acceptor + MttC-Proteins (rxn23247)
- CoM + Methylated-MttC-Proteins <=> H+ + Methyl CoM + MttC-Proteins (rxn24613, EC 2.1.1.247)
- H2O + ATP + Co2-MttC-Proteins + Reduced-ferredoxins <=> ADP + Phosphate + H+ + MttC-Proteins + Oxidized-ferredoxins (rxn45170)
- CoM + Methylated-MttC-Proteins <=> H+ + MttC-Proteins (rxn48375)
- H2O + ATP + RH + Co2-MttC-Proteins <=> ADP + Phosphate + 2 H+ + Acceptor + MttC-Proteins (rxn59108)
Consumed in:
- H+ + (CH3)3N + MttC-Proteins <=> (CH3)2NH + Methylated-MttC-Proteins (rxn24612, EC 2.1.1.250)
- H+ + (CH3)3N + MttC-Proteins <=> (CH3)2NH (rxn45673, EC 2.1.1.250)